Levonorgestrel
Homo sapiens, Comparative Toxicogenomics Database, MeSH D016912

Levonorgestrel results in increased expression of mRNA:
- ABCB1 (PMID 15290871)
- TNFRSF11B (PMID 16114553)
- VEGFA (PMID 17010073)

Levonorgestrel results in decreased expression of protein:
- BCL2, MKI67 (PMID 16019350)

Levonorgestrel results in decreased activity of protein:
- AKR1C3 (PMID 21182831)

Levonorgestrel affects the expression of protein:
- LDLR (PMID 17900441)

Levonorgestrel results in decreased secretion of protein:
- LHB (PMID 20599585)

Levonorgestrel binds to protein:
- SHBG (PMID 12586319)

Levonorgestrel results in decreased expression of mRNA:
- TNFSF11 (PMID 16114553)

Levonorgestrel results in increased expression of mRNA alternative form:
- VEGFA (PMID 17010073)

Interactions in context:
- [testosterone undecanoate co-treated with Levonorgestrel] results in decreased expression of ABHD5 mRNA (PMID 19074003)
- [testosterone undecanoate co-treated with Levonorgestrel] results in decreased expression of ACE2 mRNA (PMID 19074003)
- [testosterone undecanoate co-treated with Levonorgestrel] results in increased expression of ADGRF5 mRNA (PMID 19074003)
- [testosterone undecanoate co-treated with Levonorgestrel] results in increased expression of AFG1L mRNA (PMID 19074003)
- [testosterone undecanoate co-treated with Levonorgestrel] results in decreased expression of AGAP4 mRNA (PMID 19074003)
- [Ethinyl Estradiol co-treated with Levonorgestrel] results in increased expression of AGT protein (PMID 17519148)
- [testosterone undecanoate co-treated with Levonorgestrel] results in increased expression of AHCTF1 mRNA (PMID 19074003)
- [testosterone undecanoate co-treated with Levonorgestrel] results in decreased expression of ALMS1 mRNA (PMID 19074003)
- [testosterone undecanoate co-treated with Levonorgestrel] results in increased expression of ALPK2 mRNA (PMID 19074003)
- VDR gene polymorphism affects the reaction [[Ethinyl Estradiol co-treated with Levonorgestrel] affects the expression of ALPL protein] (PMID 12521655)
- [testosterone undecanoate co-treated with Levonorgestrel] results in decreased expression of AMMECR1 mRNA (PMID 19074003)
- [testosterone undecanoate co-treated with Levonorgestrel] results in decreased expression of ANKDD1A mRNA (PMID 19074003)
- [testosterone undecanoate co-treated with Levonorgestrel] results in decreased expression of API5 mRNA (PMID 19074003)
- [Ethinyl Estradiol co-treated with Levonorgestrel] results in increased expression of APOB protein (PMID 15769986)
- Levonorgestrel binds to and results in increased activity of AR protein (PMID 20438827)
- [testosterone undecanoate co-treated with Levonorgestrel] results in increased expression of ARHGAP23 mRNA (PMID 19074003)
- [testosterone undecanoate co-treated with Levonorgestrel] results in increased expression of ARL9 mRNA (PMID 19074003)
- [testosterone undecanoate co-treated with Levonorgestrel] results in decreased expression of ASAP1 mRNA (PMID 19074003)
- [testosterone undecanoate co-treated with Levonorgestrel] results in decreased expression of AZGP1 mRNA (PMID 19074003)
- [testosterone undecanoate co-treated with Levonorgestrel] results in decreased expression of B4GALT5 mRNA (PMID 19074003)
- [testosterone undecanoate co-treated with Levonorgestrel] results in decreased expression of BBX mRNA (PMID 19074003)
- [testosterone undecanoate co-treated with Levonorgestrel] results in increased expression of BCL2L14 mRNA (PMID 19074003)
- VDR gene polymorphism affects the reaction [[Ethinyl Estradiol co-treated with Levonorgestrel] affects the expression of BGLAP protein] (PMID 12521655)
- [testosterone undecanoate co-treated with Levonorgestrel] results in decreased expression of BTBD3 mRNA (PMID 19074003)
- [Ethinyl Estradiol co-treated with Levonorgestrel] results in decreased expression of C4BPB protein (PMID 14551147)
- F5 gene polymorphism inhibits the reaction [[Ethinyl Estradiol co-treated with Levonorgestrel] results in decreased expression of C4BPB protein] (PMID 14551147)
- [testosterone undecanoate co-treated with Levonorgestrel] results in decreased expression of CCN3 mRNA (PMID 19074003)
- [testosterone undecanoate co-treated with Levonorgestrel] results in increased expression of CD86 mRNA (PMID 19074003)
- [testosterone undecanoate co-treated with Levonorgestrel] results in increased expression of CDC25C mRNA (PMID 19074003)
- [testosterone undecanoate co-treated with Levonorgestrel] results in decreased expression of CDC42BPB mRNA (PMID 19074003)
- [testosterone undecanoate co-treated with Levonorgestrel] results in increased expression of CDKN2D mRNA (PMID 19074003)
- [testosterone undecanoate co-treated with Levonorgestrel] results in decreased expression of CEP170B mRNA (PMID 19074003)
- [testosterone undecanoate co-treated with Levonorgestrel] results in increased expression of CFAP65 mRNA (PMID 19074003)
- [testosterone undecanoate co-treated with Levonorgestrel] results in decreased expression of CHEK2 mRNA (PMID 19074003)
- [testosterone undecanoate co-treated with Levonorgestrel] results in increased expression of CIMAP1A mRNA (PMID 19074003)
- [testosterone undecanoate co-treated with Levonorgestrel] results in decreased expression of COL1A1 mRNA (PMID 19074003)
- [testosterone undecanoate co-treated with Levonorgestrel] results in increased expression of COL22A1 mRNA (PMID 19074003)
- [testosterone undecanoate co-treated with Levonorgestrel] results in decreased expression of CPEB3 mRNA (PMID 19074003)
- [testosterone undecanoate co-treated with Levonorgestrel] results in increased expression of CPXCR1 mRNA (PMID 19074003)
- [testosterone undecanoate co-treated with Levonorgestrel] results in decreased expression of CRLF3 mRNA (PMID 19074003)
- [Ethinyl Estradiol co-treated with Levonorgestrel] results in increased expression of CRP protein (PMID 15769986)
- [testosterone undecanoate co-treated with Levonorgestrel] results in increased expression of CSMD1 mRNA (PMID 19074003)
- [testosterone undecanoate co-treated with Levonorgestrel] results in decreased expression of CSNK1A1 mRNA (PMID 19074003)
- [testosterone undecanoate co-treated with Levonorgestrel] results in increased expression of CXCL10 mRNA (PMID 19074003)
- [testosterone undecanoate co-treated with Levonorgestrel] results in decreased expression of CYP17A1 mRNA (PMID 19074003)
- [testosterone undecanoate co-treated with Levonorgestrel] results in decreased expression of DAP3 mRNA (PMID 19074003)
- [testosterone undecanoate co-treated with Levonorgestrel] results in increased expression of DCN mRNA (PMID 19074003)
- [testosterone undecanoate co-treated with Levonorgestrel] results in decreased expression of DDHD1 mRNA (PMID 19074003)
- [testosterone undecanoate co-treated with Levonorgestrel] results in increased expression of DLGAP2 mRNA (PMID 19074003)
- [testosterone undecanoate co-treated with Levonorgestrel] results in decreased expression of DNASE1L3 mRNA (PMID 19074003)
- [testosterone undecanoate co-treated with Levonorgestrel] results in decreased expression of DOCK8 mRNA (PMID 19074003)
- [testosterone undecanoate co-treated with Levonorgestrel] results in increased expression of DOK5 mRNA (PMID 19074003)
- [testosterone undecanoate co-treated with Levonorgestrel] results in increased expression of DSG1 mRNA (PMID 19074003)
- [testosterone undecanoate co-treated with Levonorgestrel] results in decreased expression of ELOVL5 mRNA (PMID 19074003)
- [testosterone undecanoate co-treated with Levonorgestrel] results in increased expression of EPRS1 mRNA (PMID 19074003)
- Levonorgestrel binds to and results in increased activity of ESR1 protein (PMID 33049310)
- [testosterone undecanoate co-treated with Levonorgestrel] results in decreased expression of ETNK1 mRNA (PMID 19074003)
- [testosterone undecanoate co-treated with Levonorgestrel] results in decreased expression of EVI2B mRNA (PMID 19074003)
- [Ethinyl Estradiol co-treated with Levonorgestrel] results in decreased expression of F7 protein (PMID 15157790)
- [Ethinyl Estradiol co-treated with Levonorgestrel] results in increased expression of F7 protein (PMID 12618251)
- [Ethinyl Estradiol co-treated with Levonorgestrel] results in increased expression of F8 protein (PMID 12618251)
- [testosterone undecanoate co-treated with Levonorgestrel] results in decreased expression of FAM106A mRNA (PMID 19074003)
- [testosterone undecanoate co-treated with Levonorgestrel] results in decreased expression of FAM153B mRNA (PMID 19074003)
- [testosterone undecanoate co-treated with Levonorgestrel] results in increased expression of FAM182A mRNA (PMID 19074003)
- [testosterone undecanoate co-treated with Levonorgestrel] results in increased expression of FAM20A mRNA (PMID 19074003)
- [testosterone undecanoate co-treated with Levonorgestrel] results in increased expression of FAR2 mRNA (PMID 19074003)
- [testosterone undecanoate co-treated with Levonorgestrel] results in increased expression of FCRL5 mRNA (PMID 19074003)
- [testosterone undecanoate co-treated with Levonorgestrel] results in increased expression of FERMT2 mRNA (PMID 19074003)
- [Ethinyl Estradiol co-treated with Levonorgestrel] results in increased expression of [FGA protein binds to FGB protein binds to FGG protein] (PMID 12618251, 15288212)
- [testosterone undecanoate co-treated with Levonorgestrel] results in decreased expression of FGF7P6 mRNA (PMID 19074003)
- [testosterone undecanoate co-treated with Levonorgestrel] results in increased expression of FKBP6 mRNA (PMID 19074003)
- [testosterone undecanoate co-treated with Levonorgestrel] results in decreased expression of FMNL3 mRNA (PMID 19074003)
- [testosterone undecanoate co-treated with Levonorgestrel] results in decreased expression of FNBP1 mRNA (PMID 19074003)
- Avosentan affects the reaction [[Ethinyl Estradiol co-treated with Levonorgestrel] affects the expression of FSHB protein] (PMID 17190377)
- [Ethinyl Estradiol co-treated with Levonorgestrel] results in decreased expression of FSHB protein (PMID 16291413)
- [Ethinyl Estradiol co-treated with Levonorgestrel] results in decreased expression of GAS6 protein (PMID 17717130)
- [testosterone undecanoate co-treated with Levonorgestrel] results in decreased expression of GDF10 mRNA (PMID 19074003)
- [Ethinyl Estradiol co-treated with Levonorgestrel] results in increased expression of GH1 protein (PMID 11172797)
- [testosterone undecanoate co-treated with Levonorgestrel] results in increased expression of GJA9 mRNA (PMID 19074003)
- [testosterone undecanoate co-treated with Levonorgestrel] results in increased expression of GLYR1 mRNA (PMID 19074003)
- [testosterone undecanoate co-treated with Levonorgestrel] results in increased expression of GPR135 mRNA (PMID 19074003)
- [testosterone undecanoate co-treated with Levonorgestrel] results in decreased expression of GREB1 mRNA (PMID 19074003)
- [testosterone undecanoate co-treated with Levonorgestrel] results in increased expression of HLA-DQB1 mRNA (PMID 19074003)
- [testosterone undecanoate co-treated with Levonorgestrel] results in increased expression of HMMR mRNA (PMID 19074003)
- [testosterone undecanoate co-treated with Levonorgestrel] results in increased expression of HOXC6 mRNA (PMID 19074003)
- [testosterone undecanoate co-treated with Levonorgestrel] results in increased expression of HTR7 mRNA (PMID 19074003)
- [testosterone undecanoate co-treated with Levonorgestrel] results in decreased expression of ICE2 mRNA (PMID 19074003)
- [Ethinyl Estradiol co-treated with Levonorgestrel] results in decreased expression of IGF1 protein (PMID 11172797)
- [testosterone undecanoate co-treated with Levonorgestrel] results in increased expression of IGFBP3 mRNA (PMID 19074003)
- [testosterone undecanoate co-treated with Levonorgestrel] results in decreased expression of IGSF1 mRNA (PMID 19074003)
- [testosterone undecanoate co-treated with Levonorgestrel] results in decreased expression of INHA mRNA (PMID 19074003)
- [testosterone undecanoate co-treated with Levonorgestrel] results in decreased expression of INSL3 mRNA (PMID 19074003)
- [testosterone undecanoate co-treated with Levonorgestrel] results in increased expression of INSL6 mRNA (PMID 19074003)
- [testosterone undecanoate co-treated with Levonorgestrel] results in decreased expression of KBTBD7 mRNA (PMID 19074003)
- [testosterone undecanoate co-treated with Levonorgestrel] results in increased expression of KCNH7 mRNA (PMID 19074003)
- [testosterone undecanoate co-treated with Levonorgestrel] results in decreased expression of KDSR mRNA (PMID 19074003)
- [testosterone undecanoate co-treated with Levonorgestrel] results in decreased expression of KLHL28 mRNA (PMID 19074003)
- [testosterone undecanoate co-treated with Levonorgestrel] results in decreased expression of KLHL4 mRNA (PMID 19074003)
- [Levonorgestrel co-treated with Ethinyl Estradiol] results in decreased expression of LDLR protein (PMID 17900441)
- Avosentan affects the reaction [[Ethinyl Estradiol co-treated with Levonorgestrel] affects the expression of LHB protein] (PMID 17190377)
- [Ethinyl Estradiol co-treated with Levonorgestrel] results in decreased expression of LHB protein (PMID 16291413)
- [testosterone undecanoate co-treated with Levonorgestrel] results in increased expression of LILRB1 mRNA (PMID 19074003)
- [testosterone undecanoate co-treated with Levonorgestrel] results in decreased expression of LIMD1 mRNA (PMID 19074003)
- [testosterone undecanoate co-treated with Levonorgestrel] results in increased expression of LMNTD1 mRNA (PMID 19074003)
- [testosterone undecanoate co-treated with Levonorgestrel] results in decreased expression of LRIG2 mRNA (PMID 19074003)
- [testosterone undecanoate co-treated with Levonorgestrel] results in decreased expression of MALAT1 mRNA (PMID 19074003)
- [testosterone undecanoate co-treated with Levonorgestrel] results in decreased expression of MAN2A1 mRNA (PMID 19074003)
- [testosterone undecanoate co-treated with Levonorgestrel] results in decreased expression of MBNL1 mRNA (PMID 19074003)
- [testosterone undecanoate co-treated with Levonorgestrel] results in increased expression of MEP1B mRNA (PMID 19074003)
- [testosterone undecanoate co-treated with Levonorgestrel] results in decreased expression of MIDN mRNA (PMID 19074003)
- [testosterone undecanoate co-treated with Levonorgestrel] results in decreased expression of MRO mRNA (PMID 19074003)
- [testosterone undecanoate co-treated with Levonorgestrel] results in decreased expression of MRPS6 mRNA (PMID 19074003)
- [testosterone undecanoate co-treated with Levonorgestrel] results in increased expression of MTSS1 mRNA (PMID 19074003)
- [testosterone undecanoate co-treated with Levonorgestrel] results in decreased expression of MYSM1 mRNA (PMID 19074003)
- [testosterone undecanoate co-treated with Levonorgestrel] results in decreased expression of NACC2 mRNA (PMID 19074003)
- [testosterone undecanoate co-treated with Levonorgestrel] results in decreased expression of NBR2 mRNA (PMID 19074003)
- [testosterone undecanoate co-treated with Levonorgestrel] results in decreased expression of NDFIP1 mRNA (PMID 19074003)
- [testosterone undecanoate co-treated with Levonorgestrel] results in decreased expression of NEXN mRNA (PMID 19074003)
- [testosterone undecanoate co-treated with Levonorgestrel] results in decreased expression of NID1 mRNA (PMID 19074003)
- Levonorgestrel binds to and results in increased activity of NR1I2 protein (PMID 33049310)
- [testosterone undecanoate co-treated with Levonorgestrel] results in decreased expression of NSG1 mRNA (PMID 19074003)
- [testosterone undecanoate co-treated with Levonorgestrel] results in decreased expression of OLFML3 mRNA (PMID 19074003)
- [testosterone undecanoate co-treated with Levonorgestrel] results in increased expression of OPN5 mRNA (PMID 19074003)
- [testosterone undecanoate co-treated with Levonorgestrel] results in increased expression of OR10J1 mRNA (PMID 19074003)
- [testosterone undecanoate co-treated with Levonorgestrel] results in increased expression of OSBPL10 mRNA (PMID 19074003)
- [testosterone undecanoate co-treated with Levonorgestrel] results in decreased expression of PAK3 mRNA (PMID 19074003)
- [testosterone undecanoate co-treated with Levonorgestrel] results in decreased expression of PAPPA mRNA (PMID 19074003)
- [testosterone undecanoate co-treated with Levonorgestrel] results in decreased expression of PARD6B mRNA (PMID 19074003)
- [testosterone undecanoate co-treated with Levonorgestrel] results in decreased expression of PCDH7 mRNA (PMID 19074003)
- [testosterone undecanoate co-treated with Levonorgestrel] results in increased expression of PDE1C mRNA (PMID 19074003)
- Levonorgestrel binds to and results in increased activity of PGR protein (PMID 20599585)
- [testosterone undecanoate co-treated with Levonorgestrel] results in decreased expression of PKP4 mRNA (PMID 19074003)
- [testosterone undecanoate co-treated with Levonorgestrel] results in decreased expression of PLAGL1 mRNA (PMID 19074003)
- [Ethinyl Estradiol co-treated with Levonorgestrel] results in decreased expression of PLAT protein (PMID 12618251, 15157790, 15288212)
- [Ethinyl Estradiol co-treated with Levonorgestrel] results in increased activity of PLAT protein (PMID 12618251)
- [Ethinyl Estradiol co-treated with Levonorgestrel] results in increased expression of PLG protein (PMID 12618251, 15157790)
- [testosterone undecanoate co-treated with Levonorgestrel] results in decreased expression of POGLUT1 mRNA (PMID 19074003)
- [testosterone undecanoate co-treated with Levonorgestrel] results in increased expression of PPP2R2C mRNA (PMID 19074003)
- [testosterone undecanoate co-treated with Levonorgestrel] results in increased expression of PRKAB1 mRNA (PMID 19074003)
- [Ethinyl Estradiol co-treated with Levonorgestrel] results in increased activity of PROC protein (PMID 15288212)
- [Ethinyl Estradiol co-treated with Levonorgestrel] results in increased expression of PROC protein (PMID 12618251, 14551147)
- [Ethinyl Estradiol co-treated with Levonorgestrel] results in decreased activity of PROS1 protein (PMID 14551147)
- [Ethinyl Estradiol co-treated with Levonorgestrel] results in decreased expression of PROS1 protein (PMID 12618251)
- [testosterone undecanoate co-treated with Levonorgestrel] results in increased expression of PSG3 mRNA (PMID 19074003)
- [testosterone undecanoate co-treated with Levonorgestrel] results in decreased expression of PTBP2 mRNA (PMID 19074003)
- [testosterone undecanoate co-treated with Levonorgestrel] results in decreased expression of PTGER2 mRNA (PMID 19074003)
- [testosterone undecanoate co-treated with Levonorgestrel] results in decreased expression of PTGES mRNA (PMID 19074003)
- [testosterone undecanoate co-treated with Levonorgestrel] results in decreased expression of RAB11FIP3 mRNA (PMID 19074003)
- [testosterone undecanoate co-treated with Levonorgestrel] results in increased expression of RAB1A mRNA (PMID 19074003)
- [testosterone undecanoate co-treated with Levonorgestrel] results in decreased expression of RAPGEF6 mRNA (PMID 19074003)
- [testosterone undecanoate co-treated with Levonorgestrel] results in decreased expression of RECQL mRNA (PMID 19074003)
- [testosterone undecanoate co-treated with Levonorgestrel] results in increased expression of RFTN2 mRNA (PMID 19074003)
- [testosterone undecanoate co-treated with Levonorgestrel] results in increased expression of RLN1 mRNA (PMID 19074003)
- [testosterone undecanoate co-treated with Levonorgestrel] results in increased expression of RNF216 mRNA (PMID 19074003)
- [testosterone undecanoate co-treated with Levonorgestrel] results in increased expression of RNFT1 mRNA (PMID 19074003)
- [testosterone undecanoate co-treated with Levonorgestrel] results in increased expression of SARAF mRNA (PMID 19074003)
- [testosterone undecanoate co-treated with Levonorgestrel] results in decreased expression of SCAF4 mRNA (PMID 19074003)
- [testosterone undecanoate co-treated with Levonorgestrel] results in increased expression of SENP1 mRNA (PMID 19074003)
- [Ethinyl Estradiol co-treated with Levonorgestrel] results in increased expression of SERPINA5 protein (PMID 14551147)
- [testosterone undecanoate co-treated with Levonorgestrel] results in increased expression of SERPINB3 mRNA (PMID 19074003)
- [Ethinyl Estradiol co-treated with Levonorgestrel] results in decreased activity of SERPINC1 protein (PMID 15288212)
- [Ethinyl Estradiol co-treated with Levonorgestrel] results in decreased expression of SERPINC1 protein (PMID 12618251, 14981370)
- [Ethinyl Estradiol co-treated with Levonorgestrel] results in decreased activity of SERPINE1 protein (PMID 14981370)
- [Ethinyl Estradiol co-treated with Levonorgestrel] results in decreased expression of SERPINE1 protein (PMID 15157790, 15288212)
- [testosterone undecanoate co-treated with Levonorgestrel] results in increased expression of SFRP5 mRNA (PMID 19074003)
- [Ethinyl Estradiol co-treated with Levonorgestrel] results in increased expression of SHBG protein (PMID 12586319, 14981370, 17519148)
- [testosterone undecanoate co-treated with Levonorgestrel] results in decreased expression of SKIC3 mRNA (PMID 19074003)
- [testosterone undecanoate co-treated with Levonorgestrel] results in decreased expression of SLC16A9 mRNA (PMID 19074003)
- [testosterone undecanoate co-treated with Levonorgestrel] results in increased expression of SLC25A2 mRNA (PMID 19074003)
- [testosterone undecanoate co-treated with Levonorgestrel] results in increased expression of SLC2A5 mRNA (PMID 19074003)
- [testosterone undecanoate co-treated with Levonorgestrel] results in decreased expression of SMYD2 mRNA (PMID 19074003)
- [testosterone undecanoate co-treated with Levonorgestrel] results in decreased expression of SNRPN mRNA (PMID 19074003)
- [testosterone undecanoate co-treated with Levonorgestrel] results in increased expression of SOBP mRNA (PMID 19074003)
- [testosterone undecanoate co-treated with Levonorgestrel] results in decreased expression of SPIN4 mRNA (PMID 19074003)
- [testosterone undecanoate co-treated with Levonorgestrel] results in decreased expression of SPTBN1 mRNA (PMID 19074003)
- [testosterone undecanoate co-treated with Levonorgestrel] results in decreased expression of SRGN mRNA (PMID 19074003)
- [testosterone undecanoate co-treated with Levonorgestrel] results in increased expression of STAG3L4 mRNA (PMID 19074003)
- [testosterone undecanoate co-treated with Levonorgestrel] results in increased expression of STXBP5L mRNA (PMID 19074003)
- [testosterone undecanoate co-treated with Levonorgestrel] results in decreased expression of SYT11 mRNA (PMID 19074003)
- Levonorgestrel binds to and results in increased activity of THRB protein (PMID 33049310)
- [testosterone undecanoate co-treated with Levonorgestrel] results in increased expression of TMEM217 mRNA (PMID 19074003)
- [testosterone undecanoate co-treated with Levonorgestrel] results in increased expression of TMEM225 mRNA (PMID 19074003)
- [testosterone undecanoate co-treated with Levonorgestrel] results in decreased expression of TMEM35A mRNA (PMID 19074003)
- [testosterone undecanoate co-treated with Levonorgestrel] results in decreased expression of TMOD2 mRNA (PMID 19074003)
- [Ethinyl Estradiol co-treated with Levonorgestrel] results in increased expression of TNF protein (PMID 15769986)
- [testosterone undecanoate co-treated with Levonorgestrel] results in decreased expression of TNRC6B mRNA (PMID 19074003)
- [testosterone undecanoate co-treated with Levonorgestrel] results in decreased expression of TRA2A mRNA (PMID 19074003)
- [testosterone undecanoate co-treated with Levonorgestrel] results in decreased expression of TRMT13 mRNA (PMID 19074003)
- [testosterone undecanoate co-treated with Levonorgestrel] results in increased expression of TTTY2 mRNA (PMID 19074003)
- [testosterone undecanoate co-treated with Levonorgestrel] results in decreased expression of UBAP1 mRNA (PMID 19074003)
- [testosterone undecanoate co-treated with Levonorgestrel] results in decreased expression of UBE2D3 mRNA (PMID 19074003)
- [Ethinyl Estradiol co-treated with Levonorgestrel] results in decreased expression of VCAM1 protein (PMID 15769986)
- [testosterone undecanoate co-treated with Levonorgestrel] results in decreased expression of XYLT1 mRNA (PMID 19074003)
- [testosterone undecanoate co-treated with Levonorgestrel] results in decreased expression of YEATS2 mRNA (PMID 19074003)
- [testosterone undecanoate co-treated with Levonorgestrel] results in decreased expression of ZCCHC7 mRNA (PMID 19074003)
- [testosterone undecanoate co-treated with Levonorgestrel] results in decreased expression of ZEB2 mRNA (PMID 19074003)
- [testosterone undecanoate co-treated with Levonorgestrel] results in decreased expression of ZFAND6 mRNA (PMID 19074003)
- [testosterone undecanoate co-treated with Levonorgestrel] results in decreased expression of ZFR mRNA (PMID 19074003)
- [testosterone undecanoate co-treated with Levonorgestrel] results in increased expression of ZKSCAN7 mRNA (PMID 19074003)
- [testosterone undecanoate co-treated with Levonorgestrel] results in decreased expression of ZNF518A mRNA (PMID 19074003)
- [testosterone undecanoate co-treated with Levonorgestrel] results in decreased expression of ZNF638 mRNA (PMID 19074003)
- [testosterone undecanoate co-treated with Levonorgestrel] results in decreased expression of ZNG1B mRNA (PMID 19074003)

Effects on cell and tissue processes:
- [Levonorgestrel co-treated with testosterone enanthate] results in decreased spermatogenesis (PMID 11020511)
- [Levonorgestrel co-treated with Testosterone] results in decreased spermatogenesis, in Testis (PMID 15535423)
- Levonorgestrel promotes the reaction [testosterone enanthate results in decreased spermatogenesis], in Testis (PMID 10386821)
- [testosterone enanthate co-treated with Levonorgestrel] results in decreased spermatogenesis, in Testis (PMID 15867009)
- [testosterone undecanoate co-treated with Levonorgestrel] results in decreased spermatogenesis, in Testis (PMID 10931079, 17504903)
